Curated chemical-gene interactions, Comparative Toxicogenomics Database
Organism: Solenopsis invicta

The compound results in increased activity of protein:
- HSTRPA (PMID 29445768)

Interactions in context:
- [the compound results in increased activity of HSTRPA protein] which results in increased uptake of Calcium (PMID 29445768)

Compound: lauric acid (MeSH C030358)
